A biosynthetic gene cluster
Organism: Streptomyces cattleya NRRL 8057 = DSM 46488 (NCBI taxon 1003195)
Biosynthetic class: terpene
Locus: FQ859185.1, positions 578647-581112. Evidence linking the locus to the compound: Enzymatic assays; Heterologous expression; Gene expression correlated with compound production
Annotation: completeness unknown, quality questionable.

Genes, in cluster order
- SCAT_0460 (CCB73198.1; 367 aa, + strand): Geranylgeranyl diphosphate synthase. predicted role: biosynthetic, additional
- SCAT_0461 (CCB73199.1; 98 aa, + strand): 4-hydroxy-3-methylbut-2-enyl diphosphate reductase (fragment). EC 1.17.1.2
- SCAT_0462 (CCB73200.1; 176 aa, + strand): protein of unknown function
- SCAT_0463 (CCB73201.1; 244 aa, + strand): Putative glutamate dehydrogenase/leucine dehydrogenase (fragment). predicted role: biosynthetic; domains Terpene_synth_C

References: PMID 21868806, doi:10.1128/JB.05583-11

This cluster makes cattleyene (MIBiG BGC0002309).

Compounds
- cattleyene: SMILES C[C@@H]1CCC2=C3C[C@@]4(C)CCC(C)(C)[C@H]4[C@@H]3CC[C@]21C; database ids npatlas:NPA025669